An enzyme

## Reaction
* S-adenosyl-L-methionine + guanine1516 in 16S rRNA = S-adenosyl-L-homocysteine + N2-methylguanine1516 in 16S rRNA

## Substrates
* S-adenosyl-L-methionine; guanine1516 in 16S rRNA

## Products
* S-adenosyl-L-homocysteine; N2-methylguanine1516 in 16S rRNA

Name of this enzyme: 16S rRNA (guanine1516-N2)-methyltransferase
EC 2.1.1.242
Class: Transferases > Transferring one-carbon groups > Methyltransferases
Systematic name: S-adenosyl-L-methionine:16S rRNA (guanine1516-N2)-methyltransferase
Also called: yhiQ (gene name); rsmJ (gene name); m2G1516 methyltransferase

## Comment
* The enzyme specifically methylates guanine1516 at N2 in 16S rRNA.

## Orthologs
* 16S rRNA (guanine1516-N2)-methyltransferase (rsmJ, K15984): E. coli rsmJ

## History
* EC 2.1.1.242 created 2012

## References
* Basturea GN et al. YhiQ is RsmJ, the methyltransferase responsible for methylation of G1516 in 16S rRNA of E. coli. J Mol Biol 415:16-21 (2012) PMID:22079366
